MNXR166279: reaction in the MetaNetX namespace

Reaction: N(6)-propanoyl-L-lysyl-[protein] + NAD(+) + H2O = L-lysyl-[protein] + nicotinamide + 3''-O-propanoyl-ADP-D-ribose
Not balanced or not checked.
Compounds:
- N(6)-propanoyl-L-lysyl-[protein] (MNXM1090723; rheaG:13758)
- NAD(+) (MNXM8; chebi:57540), C21H26N7O14P2, charge -1, SMILES NC(=O)C1=CC=C[N+]([C@@H]2O[C@H](COP(=O)([O-])OP(=O)([O-])OC[C@H]3O[C@@H](N4C=NC5=C4N=CN=C5N)[C@H](O)[C@@H]3O)[C@@H](O)[C@H]2O)=C1
- H2O (WATER; mnx:WATER), H2O, charge 0, SMILES [H]O[H]
- L-lysyl-[protein] (MNXM1091310; rheaG:9752)
- nicotinamide (MNXM216; chebi:17154), C6H6N2O, charge 0, SMILES NC(=O)C1=CC=CN=C1
- 3''-O-propanoyl-ADP-D-ribose (MNXM747815; chebi:145015), C18H25N5O15P2, charge -2, SMILES CCC(=O)O[C@@H]1[C@@H](COP(=O)([O-])OP(=O)([O-])OC[C@H]2O[C@@H](N3C=NC4=C(N)N=CN=C43)[C@H](O)[C@@H]2O)OC(O)[C@@H]1O

The same reaction in each source database:
- Rhea 23500: N(6)-propanoyl-L-lysyl-[protein] + NAD(+) + H2O = 3''-O-propanoyl-ADP-D-ribose + nicotinamide + L-lysyl-[protein]
